Glycolysis in Encephalitozoon cuniculi (strain GB-M1) (Microsporidian parasite)

Class: Carbohydrate degradation

Sub-pathway: D-glyceraldehyde 3-phosphate and glycerone phosphate from D-glucose
Step 2 of 4: Glucose-6-phosphate isomerase, gene ECU05_0650, UniProt Q8SRY1, EC 5.3.1.9, 5.1.3.-
  alpha-D-glucose 6-phosphate <=> beta-D-fructose 6-phosphate [RHEA:11816]
  alpha-D-glucose 6-phosphate <=> beta-D-glucose 6-phosphate [RHEA:16249]
  alpha-D-fructose 6-phosphate <=> beta-D-fructose 6-phosphate [RHEA:85579]
  alpha-D-mannose 6-phosphate <=> beta-D-mannose 6-phosphate [RHEA:85583]
  D-glucose 6-phosphate <=> D-mannose 6-phosphate [RHEA:85575]
  Location: Cytoplasm, cytosol
  Evidence for the pathway: curator inference
Step 4 of 4: Fructose-bisphosphate aldolase, gene ECU01_0240, UniProt Q8SSM8, EC 4.1.2.13
  beta-D-fructose 1,6-bisphosphate = D-glyceraldehyde 3-phosphate + dihydroxyacetone phosphate [RHEA:14729]

Sub-pathway: pyruvate from D-glyceraldehyde 3-phosphate
Step 5 of 5: Pyruvate kinase, gene PYK1 (ECU09_0640), UniProt Q8SQP0, EC 2.7.1.40
  pyruvate + ATP = phosphoenolpyruvate + ADP + H(+) [RHEA:18157]
  Cofactors: Mg(2+), K(+)
